L-phenylalanine degradation III

Organisms with evidence: Saccharomyces cerevisiae
Source: MetaCyc

Identifier: PWY-5079
Synonyms: Ehrlich pathway
Pathway class: L-phenylalanine Degradation
Expected taxonomic range: Fungi
References: PMID 1478472, 12499363, 9491083, 6763508, 9491082, 12902239, 15933030

Summary:
While Saccharomyces cerevisiae can utilize only a limited range of carbon sources [PMID 1478472] it can obtain its nitrogen from many different sources, including most amino acids [Large68]. The most common mechanism for retrieving the nitrogen from amino acids is transamination, using 2-oxoglutarate or other 2-oxo acids as amino acceptors. This process leaves the carbon skeleton of the amino acid intact, in the form of a 2-oxo acid. In a few cases the resulting 2-oxo acid can be directly fed into central metabolism (such as the case of L-alanine and its derived 2-keto acid, pyruvate). In most cases, though, the 2-oxo acids resulting from transamination are not intermediates of central metabolism, and are excreted from the cells after some transformation.

An important and common pathway for catabolism of amino acids by yeast is the Ehrlich pathway [Ehrlich07]. In this pathway, following transamination of an amino acid into the corresponding 2-oxo acid, the 2-oxo acid is decarboxylated to an aldehyde. Depending on the redox status of the cells [PMID 12902239], the aldehydes can then be either reduced (by alcohol dehydrogenases) to alcohols, which are called collectively "fusel alcohols", or oxidized by aldehyde dehydrogenases to organic acids ("fusel acids") [PMID 15933030].

Aromatic amino acids, such as L-phenylalanine, can be used as a nitrogen source, but not as a carbon source. Following the transamination of L-phenylalanine to 2-oxo-3-phenylpropanoate, the 2-oxo acid is converted to phenylacetaldehyde and eventually 2-phenylethanol, which is excreted from the cell [PMID 12902239]. The first step is performed by either of two aromatic amino acid transaminases. aromatic amino acid aminotransferase II is the main catabolic enzyme, and accepts 2-oxo-3-phenylpropanoate, pyruvate or 4-hydroxyphenylpyruvate, but not 2-oxoglutarate, as the amino acceptor [PMID 6763508, 9491082]. However, a reaction utilizing 2-oxoglutarate as the amino acceptor has also been demonstrated, and is likely catalyzed by aromatic amino acid aminotransferase I [PMID 6763508, 9491082, 9491083].

Once transaminated, the 2-oxo acid is decarboxylated by either of four decarboxylases, although recent results suggest that the main decarboxylase performing this reaction in vivo is the 2-oxo acid decarboxylase encoded by the gene ARO10, whose expression increased 30-fold when L-phenylalanine replaced ammonia as the culture's nitrogen source [PMID 15933030].

The last step of this pathway can be performed by any of the yeast alcohol dehydrogenases [PMID 12499363].

Reaction steps:
1. L-phenylalanine + pyruvate <=> 3-phenyl-2-oxopropanoate + L-alanine (EC 2.6.1.58; 2.6.1.58-RXN)
   enzyme: L-phenylalanine:pyruvate aminotransferase [Saccharomyces cerevisiae], encoded by ARO9 (YHR137W)
   enzyme: phenylalanine transaminase, gene not recorded (protein histidine-pyruvate aminotransferase subunit)
   enzyme: L-phenylalanine:pyruvate aminotransferase [Arabidopsis thaliana], encoded by TAA1 (At1g70560); located in cytoplasm
2. L-phenylalanine + 2-oxoglutarate <=> 3-phenyl-2-oxopropanoate + L-glutamate (EC 2.6.1.1, 2.6.1.57, 2.6.1.27; RXN-10814)
   enzyme: glutamate:phenylalanine aminotransferase [Cucumis melo], encoded by ArAT1 (D7F4K3)
   enzyme: phenylalanine transaminase [Escherichia coli], encoded by ilvE (b3770); located in cytosol
   enzyme: phenylalanine transaminase [Escherichia coli], encoded by aspC (b0928); cofactors: pyridoxal 5'-phosphate; inhibited by maleate (competitive), 2-methylaspartate (allosteric); located in cytosol
   enzyme: L-phenylalanine:2-oxoglutarate aminotransferase [Arabidopsis thaliana], encoded by TAA1 (At1g70560); located in cytoplasm
   enzyme: L-phenylalanine aminotransferase [Rattus norvegicus], encoded by Got2 (P00507)
   enzyme: L-phenylalanine:2-oxoglutarate aminotransferase [Saccharomyces cerevisiae], encoded by ARO8 (YGL202W); cofactors: pyridoxal 5'-phosphate
   enzyme: glutamate:phenylpyruvate aminotransferase, gene not recorded (protein aromatic amino acid transaminase)
   enzyme: phenylalanine aminotransferase [Escherichia coli], encoded by tyrB (b4054); cofactors: pyridoxal 5'-phosphate; inhibited by 3-methyl-2-oxobutanoate, L-tyrosine, L-leucine; located in cytosol
   enzyme: phenylalanine transaminase [Petunia x hybrida], encoded by PPY-AT
   enzyme: phenylalanine transaminase [Bacillus subtilis], encoded by hisC, aroJ
3. 3-phenyl-2-oxopropanoate + H+ => phenylacetaldehyde + CO2 (EC 4.1.1.43; PHENYLPYRUVATE-DECARBOXYLASE-RXN)
   enzyme: phenylpyruvate carboxy-lyase [Saccharomyces cerevisiae], encoded by PDC6 (YGR087C), PDC5 (YLR134W), PDC1 (YLR044C), ARO10 (YDR380W)
   enzyme: phenylpyruvate decarboxylase, gene not recorded
   enzyme: phenylpyruvate decarboxylase monomer [Azospirillum brasilense], encoded by ipdC (P51852)
   follows step 1
4. H+ + phenylacetaldehyde + NADH <=> 2-phenylethanol + NAD+ (EC 1.1.1.1; RXN-7700)
   enzyme: 2-phenylethanol dehydrogenase [Saccharomyces cerevisiae], encoded by ADH5 (YBR145W), ADH1 (YOL086C), ADH3 (YMR083W), ADH4 (YGL256W)
   enzyme: 2-phenylethanol:NAD+ oxidoreductase [Saccharomyces cerevisiae], encoded by SFA1 (YDL168W)
   enzyme: phenylacetaldehyde reductase, gene not recorded
   enzyme: 2-phenylethanol oxidoreductase [Saccharomyces cerevisiae], encoded by ADH2 (YMR303C)

Genes (22): ARO9, TAA1, ArAT1, ilvE, aspC, Got2, ARO8, tyrB, PPY-AT, hisC, aroJ, PDC6, PDC5, PDC1, ipdC, ARO10, ADH5, SFA1, ADH1, ADH3, ADH2, ADH4
